Nucleotide Salvage Pathway in an organism that the file does not name
Subsystem of OptFlux repository model iTT548, a genome-scale metabolic model of an organism that the file does not name. It holds 122 reactions and 69 genes.

reaction | equation | compartment | EC | gene rule | PMID
ADP-ribose ribophosphohydrolase | H2O + ADP-D-ribose → 2 Hydron + Adenosine 5'-monophosphate (AMP) + D-Ribose 5-phosphate | cytoplasm | 3.6.1.13 | TTC0160 or TTC0511 | -
Adenosine 5'-monophosphate phosphohydrolase | H2O + Adenosine 5'-monophosphate (AMP) → Orthophosphate + Adenosine | cytoplasm | 3.1.3.5 | TTC0964 or TTC1625 or TT_P0028 | -
Adenosine:phosphate alpha-D-ribosyltransferase | Orthophosphate + Adenosine ⇌ D-Ribose 1-phosphate + Adenine | cytoplasm | 2.4.2.1 | TTC0194 or TTC1070 | -
Deoxyadenosine:orthophosphate ribosyltransferase | Orthophosphate + Deoxyadenosine ⇌ 2-Deoxy-D-ribose 1-phosphate + Adenine | cytoplasm | 2.4.2.1 | TTC0194 or TTC1070 | -
adenine phosphoribosyltransferase | 5-Phospho-alpha-D-ribose 1-diphosphate + Adenine → Diphosphate + Adenosine 5'-monophosphate (AMP) | cytoplasm | 2.4.2.7 | TTC1249 or TTC1250 | -
ATP:AMP phosphotransferase | Adenosine 5'-triphosphate (ATP) + Adenosine 5'-monophosphate (AMP) → 2 Adenosine 5'-diphosphate (ADP) | cytoplasm | 2.7.4.3 | TTC1307 | -
1-(5-Phosphoribosyl)-5-amino-4-carboxyimidazole:L-aspartate ligase (ADP-forming) | L-Aspartate + Adenosine 5'-triphosphate (ATP) + 1-(5-Phospho-D-ribosyl)-5-amino-4-imidazolecarboxylate ⇌ Adenosine 5'-diphosphate (ADP) + Orthophosphate + Hydron + 1-(5'-Phosphoribosyl)-5-amino-4-(N-succinocarboxamide)-imidazole (SAICAR) | cytoplasm | 6.3.2.6 | TTC1151 | -
ATP:dIDP phosphotransferase | Adenosine 5'-triphosphate (ATP) + 2'-Deoxyinosine-5'-diphosphate (dIDP) ⇌ Adenosine 5'-diphosphate (ADP) + 2'-Deoxyinosine-5'-triphosphate (dITP) | cytoplasm | 2.7.4.6 | TTC1798 | -
ATP:dGDP phosphotransferase | Adenosine 5'-triphosphate (ATP) + 2'-Deoxyguanosine 5'-diphosphate (dGDP) ⇌ 2'-Deoxyguanosine 5'-triphosphate (dGTP) + Adenosine 5'-diphosphate (ADP) | cytoplasm | 2.7.4.6 | TTC1798 | - Closed in the default model.
ATP:dGMP phosphotransferase | Adenosine 5'-triphosphate (ATP) + Deoxyguanosine monophosphate ⇌ Adenosine 5'-diphosphate (ADP) + 2'-Deoxyguanosine 5'-diphosphate (dGDP) | cytoplasm | 2.7.4.8 | TTC1197 | -
ATP:GMP phosphotransferase | Adenosine 5'-triphosphate (ATP) + Guanosine 5'-phosphate (GMP) ⇌ Adenosine 5'-diphosphate (ADP) + Guanosine 5'-diphosphate (GDP) | cytoplasm | 2.7.4.8 | TTC1197 | -
ATP:IDP phosphotransferase | Adenosine 5'-triphosphate (ATP) + Inosine 5'-diphosphate (IDP) ⇌ Adenosine 5'-diphosphate (ADP) + Inosine 5'-triphosphate (ITP) | cytoplasm | 2.7.4.6 | TTC1798 | -
2'-Deoxyadenosine 5'-diphosphate:oxidized-thioredoxin 2'- oxidoreductase | Adenosine 5'-diphosphate (ADP) + Reduced thioredoxin ⇌ H2O + Oxidized thioredoxin + 2'-Deoxyadenosine 5'-diphosphate (dADP) | cytoplasm | 1.17.4.1 | TTC1930 and TT_P0161 and TT_P0162 | -
ATP:dADP phosphotransferase | Adenosine 5'-triphosphate (ATP) + 2'-Deoxyadenosine 5'-diphosphate (dADP) → Deoxyadenosine 5'-triphosphate (dATP) + Adenosine 5'-diphosphate (ADP) | cytoplasm | 2.7.4.6 | TTC1798 | -
ATP:dAMP phosphotransferase | Adenosine 5'-triphosphate (ATP) + Deoxyadenosine monophosphate (dAMP) ⇌ Adenosine 5'-diphosphate (ADP) + 2'-Deoxyadenosine 5'-diphosphate (dADP) | cytoplasm | 2.7.4.3 | TTC1307 | -
ATP:UDP phosphotransferase | Adenosine 5'-triphosphate (ATP) + Uridine 5'-diphosphate (UDP) ⇌ Uridine 5'-triphosphate (UTP) + Adenosine 5'-diphosphate (ADP) | cytoplasm | 2.7.4.6 | TTC1798 | -
ATP:CDP phosphotransferase | Adenosine 5'-triphosphate (ATP) + Cytidine 5'-diphosphate (CDP) ⇌ Cytidine 5'-triphosphate (CTP) + Adenosine 5'-diphosphate (ADP) | cytoplasm | 2.7.4.6 | TTC1798 | -
ATP:dCDP phosphotransferase | Adenosine 5'-triphosphate (ATP) + 2'-Deoxycytidine diphosphate (dCDP) ⇌ Deoxycytidine 5'-triphosphate (dCTP) + Adenosine 5'-diphosphate (ADP) | cytoplasm | 2.7.4.6 | TTC1798 | -
ATP:dUDP phosphotransferase | Adenosine 5'-triphosphate (ATP) + 2'-Deoxyuridine 5'-diphosphate (dUDP) ⇌ Adenosine 5'-diphosphate (ADP) + 2'-Deoxyuridine 5'-triphosphate (dUTP) | cytoplasm | 2.7.4.6 | TTC1798 | -
ATP:dTDP phosphotransferase | Adenosine 5'-triphosphate (ATP) + Deoxythymidine 5'-diphosphate (dTDP) ⇌ Deoxythymidine triphosphate + Adenosine 5'-diphosphate (ADP) | cytoplasm | 2.7.4.6 | TTC1798 | -
ATP:UMP phosphotransferase | Adenosine 5'-triphosphate (ATP) + Uridine 5'-monophosphate (UMP) ⇌ Adenosine 5'-diphosphate (ADP) + Uridine 5'-diphosphate (UDP) | cytoplasm | 2.7.4.14, 2.7.4.22 | TTC0089 or TTC0507 | -
ATP:CMP phosphotransferase | Adenosine 5'-triphosphate (ATP) + Cytidine-5'-monophosphate (CMP) ⇌ Adenosine 5'-diphosphate (ADP) + Cytidine 5'-diphosphate (CDP) | cytoplasm | 2.7.4.14 | TTC0089 | -
ATP:dCMP phosphotransferase | Adenosine 5'-triphosphate (ATP) + Deoxycytidine monophosphate ⇌ Adenosine 5'-diphosphate (ADP) + 2'-Deoxycytidine diphosphate (dCDP) | cytoplasm | 2.7.4.15 | TTC0089 | -
ATP:dUMP phosphotransferase | Adenosine 5'-triphosphate (ATP) + Deoxyuridine 5'-phosphate (dUMP) ⇌ Adenosine 5'-diphosphate (ADP) + 2'-Deoxyuridine 5'-diphosphate (dUDP) | cytoplasm | 2.7.4.9 | TTC1243 | -
ATP:dTMP phosphotransferase | Adenosine 5'-triphosphate (ATP) + Thymidine 5'-phosphat (Dtmp) ⇌ Adenosine 5'-diphosphate (ADP) + Deoxythymidine 5'-diphosphate (dTDP) | cytoplasm | 2.7.4.9 | TTC1243 | -
ATP:uridine 5'-phosphotransferase | Adenosine 5'-triphosphate (ATP) + Uridine ⇌ Adenosine 5'-diphosphate (ADP) + Hydron + Uridine 5'-monophosphate (UMP) | cytoplasm | 2.7.1.48 | TTC0210 | - Closed in the default model.
ATP:sulfate adenylyltransferase | Adenosine 5'-triphosphate (ATP) + Hydron + Sulfate → Diphosphate + Adenylyl sulfate | cytoplasm | 2.7.7.4 | TTC0307 | -
(S)-dihydroorotate amidohydrolase | H2O + (S)-Dihydroorotate ⇌ Hydron + N-Carbamoyl-L-aspartate | cytoplasm | 3.5.2.3 | TTC0426 | -
dCTP aminohydrolase | Deoxycytidine 5'-triphosphate (dCTP) + H2O + Hydron → Ammonia + 2'-Deoxyuridine 5'-triphosphate (dUTP) | cytoplasm | 3.5.4.13 | TTC1864 | -
dUTP nucleotidohydrolase | H2O + 2'-Deoxyuridine 5'-triphosphate (dUTP) → Diphosphate + Hydron + Deoxyuridine 5'-phosphate (dUMP) | cytoplasm | 3.6.1.19 | TTC1290 or TTC1583 | -
orotidine-5'-phosphate carboxy-lyase (UMP-forming) | Hydron + Orotidine 5'-phosphate → CO2 + Uridine 5'-monophosphate (UMP) | cytoplasm | 4.1.1.23 | TTC1381 | -
Uridine 5'-monophosphate phosphohydrolase | H2O + Uridine 5'-monophosphate (UMP) → Orthophosphate + Uridine | cytoplasm | 3.1.3.5 | TTC0964 or TTC1625 or TT_P0028 | -
UTP:uridine 5'-phosphotransferase | Uridine 5'-triphosphate (UTP) + Uridine → Uridine 5'-monophosphate (UMP) + Uridine 5'-diphosphate (UDP) | cytoplasm | 2.7.1.48 | TTC0210 | -
2'-Deoxyuridine 5'-diphosphate:oxidized-thioredoxin 2'-oxidoreductase | Reduced thioredoxin + Uridine 5'-diphosphate (UDP) → H2O + Oxidized thioredoxin + 2'-Deoxyuridine 5'-diphosphate (dUDP) | cytoplasm | 1.17.4.1 | TTC1930 and TT_P0161 and TT_P0162 | -
nucleoside-diphosphatase | H2O + Uridine 5'-diphosphate (UDP) → Orthophosphate + Hydron + Uridine 5'-monophosphate (UMP) | cytoplasm | 3.6.1.6 | - | -
Cytidine aminohydrolase | H2O + Hydron + Cytidine ⇌ Ammonia + Uridine | cytoplasm | 3.5.4.5 | TTC0383 | -
GTP:uridine 5'-phosphotransferase | Guanosine 5'-triphosphate (GTP) + Uridine → Hydron + Guanosine 5'-diphosphate (GDP) + Uridine 5'-monophosphate (UMP) | cytoplasm | 2.7.1.48 | TTC0210 | -
ATP:GDP phosphotransferase | Adenosine 5'-triphosphate (ATP) + Guanosine 5'-diphosphate (GDP) → Guanosine 5'-triphosphate (GTP) + Adenosine 5'-diphosphate (ADP) | cytoplasm | 2.7.4.6 | TTC1798 | -
P1,P4-bis(5'-guanosyl)-tetraphosphate guanylylhydrolase | Guanosine 5'-triphosphate (GTP) + Guanosine 5'-phosphate (GMP) → H2O + 2 Hydron + P1,P4-Bis(5'-guanosyl) tetraphosphate (GppppG) | cytoplasm | 3.6.1.17 | TTC1519 or TTC1859 | -
Deoxycytidine aminohydrolase | H2O + Hydron + 2'-Deoxycytidine → Ammonia + Deoxyuridine | cytoplasm | 3.5.4.5 | TTC0383 | -
deoxyuridine:orthophosphate 2-deoxy-D-ribosyltransferase | Orthophosphate + Deoxyuridine → 2-Deoxy-D-ribose 1-phosphate + Uracil | cytoplasm | 2.4.2.1, 2.4.2.4 | (TTC0194 or TTC1070) or TTC1412 | -
UMP:diphosphate phospho-alpha-D-ribosyltransferase | Diphosphate + Uridine 5'-monophosphate (UMP) ⇌ 5-Phospho-alpha-D-ribose 1-diphosphate + Uracil | cytoplasm | 2.4.2.9 | TTC0428 or TTC0946 | -
5-phosphoribosylamine:diphosphate phospho-alpha-D-ribosyltransferase (glutamate- amidating) | L-Glutamine + H2O + 5-Phospho-alpha-D-ribose 1-diphosphate → L-Glutamate + Diphosphate + 5-Phosphoribosylamine | cytoplasm | 2.4.2.14 | TTC1156 | -
5-Phospho-D-ribosylamine:glycine ligase (ADP-forming) | Glycine + Adenosine 5'-triphosphate (ATP) + 5-Phosphoribosylamine → Adenosine 5'-diphosphate (ADP) + Orthophosphate + Hydron + 5'-Phosphoribosylglycinamide (GAR) | cytoplasm | 6.3.4.13 | TTC0460 | -
phosphoribosylglycinamide formyltransferase | 5'-Phosphoribosylglycinamide (GAR) + 10-Formyltetrahydrofolate ⇌ Hydron + 5'-Phosphoribosyl-N-formylglycinamide (FGAR) + 5,6,7,8-Tetrahydrofolate | cytoplasm | 2.1.2.2 | TTC0459 | - Closed in the default model.
5'-Phosphoribosylformylglycinamide:L-glutamine amido-ligase (ADP-forming) | L-Glutamine + Adenosine 5'-triphosphate (ATP) + H2O + 5'-Phosphoribosyl-N-formylglycinamide (FGAR) → L-Glutamate + Adenosine 5'-diphosphate (ADP) + Orthophosphate + Hydron + 2-(Formamido)-N1-(5'-phosphoribosyl)acetamidine | cytoplasm | 6.3.5.3 | TTC1152 or TTC1153 or TTC1155 or TTC1383 | -
2-(Formamido)-N1-(5-phosphoribosyl)acetamidine cyclo-ligase (ADP-forming) | Adenosine 5'-triphosphate (ATP) + 2-(Formamido)-N1-(5'-phosphoribosyl)acetamidine → Adenosine 5'-diphosphate (ADP) + Orthophosphate + 2 Hydron + Aminoimidazole ribotide (AIR) | cytoplasm | 6.3.3.1 | TTC1619 | -
5-amino-1-(5-phospho-D-ribosyl)imidazole:carbon-dioxide ligase (ADP-forming) | Adenosine 5'-triphosphate (ATP) + Aminoimidazole ribotide (AIR) + Bicarbonate → Adenosine 5'-diphosphate (ADP) + Orthophosphate + Hydron + 5-Carboxyamino-1-(5-phospho-D-ribosyl)imidazole | cytoplasm | 6.3.4.18 | TTC0137 | -
5-carboxyamino-1-(5-phospho-D-ribosyl)imidazole carboxymutase | 5-Carboxyamino-1-(5-phospho-D-ribosyl)imidazole ⇌ 1-(5-Phospho-D-ribosyl)-5-amino-4-imidazolecarboxylate | cytoplasm | 5.4.99.18 | TTC0138 | -
dihydropyrimidine dehydrogenase | Hydron + Reduced nicotinamide adenine dinucleotide phosphate (NADPH) + Thymine → Nicotinamide adenine dinucleotide phosphate (NADP) + 5,6-dihydrothymine | cytoplasm | 1.3.1.2 | - | -
dihydropyrimidinase | H2O + 5,6-dihydrothymine → Hydron + 3-Ureidoisobutyrate | cytoplasm | 3.5.2.2 | TTC0426 | -
cobalamin [5'-phosphate] synthase | Hydron + N1-(5-Phospho-alpha-D-ribosyl)-5,6-dimethylbenzimidazole + Adenosine-GDP-cobinamide → Guanosine 5'-phosphate (GMP) + Cobamide coenzyme | cytoplasm | 2.7.8.26 | TT_P0004 | -
Guanosine 5'-monophosphate phosphohydrolase | H2O + Guanosine 5'-phosphate (GMP) → Orthophosphate + Guanosine | cytoplasm | 3.1.3.5 | TTC0964 or TTC1625 or TT_P0028 | -
guanosine:phosphate alpha-D-ribosyltransferase | Orthophosphate + Guanosine ⇌ D-Ribose 1-phosphate + Guanine | cytoplasm | 2.4.2.1 | TTC0194 or TTC1070 | -
Deoxyguanosine:orthophosphate ribosyltransferase | Orthophosphate + Deoxyguanosine ⇌ 2-Deoxy-D-ribose 1-phosphate + Guanine | cytoplasm | 2.4.2.1, 2.4.2.4 | (TTC0194 or TTC1070) or TTC1412 | -
GMP:diphosphate 5-phospho-alpha-D-ribosyltransferase | 5-Phospho-alpha-D-ribose 1-diphosphate + Guanine ⇌ Diphosphate + Guanosine 5'-phosphate (GMP) | cytoplasm | 2.4.2.7, 2.4.2.8 | (TTC1249 or TTC1250) or TTC1766 | -
thymidine:phosphate deoxy-alpha-D-ribosyltransferase | Orthophosphate + Thymidine ⇌ 2-Deoxy-D-ribose 1-phosphate + Thymine | cytoplasm | 2.4.2.4 | TTC1412 | -
Xanthosine:orthophosphate ribosyltransferase | Orthophosphate + Xanthosine ⇌ D-Ribose 1-phosphate + Xanthine | cytoplasm | 2.4.2.1 | TTC0194 or TTC1070 | -
inosine:phosphate alpha-D-ribosyltransferase | Orthophosphate + Inosine ⇌ D-Ribose 1-phosphate + Hypoxanthine | cytoplasm | 2.4.2.1 | TTC0194 or TTC1070 | -
IMP:diphosphate phospho-D-ribosyltransferase | 5-Phospho-alpha-D-ribose 1-diphosphate + Hypoxanthine ⇌ Diphosphate + Inosine monophosphate (IMP) | cytoplasm | 2.4.2.8 | TTC1766 | -
IMP 1,2-hydrolase (decyclizing) | H2O + Inosine monophosphate (IMP) ⇌ 1-(5'-Phosphoribosyl)-5-formamido-4-imidazolecarboxamide (FAICAR) | cytoplasm | 3.5.4.10 | TTC0561 | -
10-Formyltetrahydrofolate:5'-phosphoribosyl-5-amino-4-imidazolecarboxamide formyltransferase | 1-(5'-Phosphoribosyl)-5-amino-4-imidazolecarboxamide + 10-Formyltetrahydrofolate ⇌ 5,6,7,8-Tetrahydrofolate + 1-(5'-Phosphoribosyl)-5-formamido-4-imidazolecarboxamide (FAICAR) | cytoplasm | 2.1.2.3 | TTC0561 | -
IMP:NAD+ oxidoreductase | H2O + Nicotinamide adenine dinucleotide (NAD) + Inosine monophosphate (IMP) → Hydron + Nicotinamide adenine dinucleotide (NADH) + Xanthosine 5'-phosphate (XMP) | cytoplasm | 1.1.1.205 | TTC0064 or TTC1634 | -
GTPase | Guanosine 5'-triphosphate (GTP) + H2O ⇌ Orthophosphate + Hydron + Guanosine 5'-diphosphate (GDP) | cytoplasm | 3.6.5.- | TTC1158 | -
2'-Deoxyguanosine 5'-diphosphate:oxidized-thioredoxin 2'- oxidoreductase | Guanosine 5'-diphosphate (GDP) + Reduced thioredoxin → H2O + 2'-Deoxyguanosine 5'-diphosphate (dGDP) + Oxidized thioredoxin | cytoplasm | 1.17.4.1 | TTC1930 and TT_P0161 and TT_P0162 | -
dGTP:pyruvate 2-O-phosphotransferase | Phosphoenolpyruvate + 2'-Deoxyguanosine 5'-diphosphate (dGDP) → 2'-Deoxyguanosine 5'-triphosphate (dGTP) + Pyruvate | cytoplasm | 2.7.1.40 | TTC1611 | -
dGTP triphosphohydrolase | 2'-Deoxyguanosine 5'-triphosphate (dGTP) + H2O → Deoxyguanosine + Triphosphate | cytoplasm | 3.1.5.1 | TTC0044 | -
2'-Deoxyguanosine 5'-triphosphate diphosphohydrolase | 2'-Deoxyguanosine 5'-triphosphate (dGTP) + H2O → Diphosphate + Hydron + Deoxyguanosine monophosphate | cytoplasm | 3.6.1.19 | TTC1290 or TTC1583 | -
2'-Deoxyguanosine 5'-monophosphate phosphohydrolase | H2O + Deoxyguanosine monophosphate → Orthophosphate + Deoxyguanosine | cytoplasm | 3.1.3.5 | TTC0964 or TTC1625 or TT_P0028 | -
dGTP:uridine 5'-phosphotransferase | 2'-Deoxyguanosine 5'-triphosphate (dGTP) + Uridine → 2'-Deoxyguanosine 5'-diphosphate (dGDP) + Uridine 5'-monophosphate (UMP) | cytoplasm | 2.7.1.48 | TTC0210 | - Closed in the default model.
Xanthosine-5'-phosphate:ammonia ligase (AMP-forming) | Adenosine 5'-triphosphate (ATP) + Xanthosine 5'-phosphate (XMP) + Ammonia → Diphosphate + 2 Hydron + Adenosine 5'-monophosphate (AMP) + Guanosine 5'-phosphate (GMP) | cytoplasm | 6.3.5.2 | TTC1187 | -
Xanthosine 5'-phosphate phosphohydrolase | H2O + Xanthosine 5'-phosphate (XMP) → Orthophosphate + Xanthosine | cytoplasm | 3.1.3.5 | TTC0964 or TTC1625 or TT_P0028 | -
GMP synthase | L-Glutamine + Adenosine 5'-triphosphate (ATP) + H2O + Xanthosine 5'-phosphate (XMP) → L-Glutamate + Diphosphate + 2 Hydron + Adenosine 5'-monophosphate (AMP) + Guanosine 5'-phosphate (GMP) | cytoplasm | 6.3.5.2 | TTC0355 or TTC1187 | -
R604 | L-Glutamine + Adenosine 5'-triphosphate (ATP) + H2O + Xanthosine 5'-phosphate (XMP) → L-Glutamate + L-Asparagine + Diphosphate + Hydron + Adenosine 5'-monophosphate (AMP) | cytoplasm | - | - | -
Inosine 5'-monophosphate phosphohydrolase | H2O + Inosine monophosphate (IMP) → Orthophosphate + Inosine | cytoplasm | 3.1.3.5 | TTC0964 or TTC1625 or TT_P0028 | -
IMP:L-aspartate ligase (GDP-forming) | L-Aspartate + Guanosine 5'-triphosphate (GTP) + Inosine monophosphate (IMP) → Orthophosphate + 2 Hydron + Guanosine 5'-diphosphate (GDP) + Adenylosuccinate | cytoplasm | 6.3.4.4 | TTC1764 | -
N6-(1,2-dicarboxyethyl)AMP AMP-lyase (fumarate-forming) | Adenylosuccinate → Adenosine 5'-monophosphate (AMP) + Fumarate | cytoplasm | 4.3.2.2 | TTC1149 | -
1-(5'-Phosphoribosyl)-5-amino-4-(N-succinocarboxamide)-imidazole AMP-lyase | 1-(5'-Phosphoribosyl)-5-amino-4-(N-succinocarboxamide)-imidazole (SAICAR) ⇌ Fumarate + 1-(5'-Phosphoribosyl)-5-amino-4-imidazolecarboxamide | cytoplasm | 4.3.2.2 | TTC1149 | -
1-(5'-Phosphoribosyl)-5-amino-4-imidazolecarboxamide:pyrophosphate phosphoribosyltransferase | Diphosphate + 1-(5'-Phosphoribosyl)-5-amino-4-imidazolecarboxamide ⇌ 5-Phospho-alpha-D-ribose 1-diphosphate + 5-Amino-4-imidazolecarboxyamide | cytoplasm | 2.4.2.7 | TTC1249 or TTC1250 | -
XMP:pyrophosphate phosphoribosyltransferase | 5-Phospho-alpha-D-ribose 1-diphosphate + Xanthine → Diphosphate + Xanthosine 5'-phosphate (XMP) | cytoplasm | 2.4.2.22, 2.4.2.8 | TTC1766 | -
Orotidine-5'-phosphate:diphosphate phospho-alpha-D-ribosyl-transferase | Diphosphate + Orotidine 5'-phosphate ⇌ 5-Phospho-alpha-D-ribose 1-diphosphate + Orotate | cytoplasm | 2.4.2.10 | TTC1380 | -
3-Ureidoisobutyrate amidohydrolase | H2O + 3-Ureidoisobutyrate → CO2 + Ammonia + 3-Aminoisobutanoate | cytoplasm | 3.5.1.6 | TTC1539 | -
phosphoribosylaminoimidazole carboxylase | CO2 + Aminoimidazole ribotide (AIR) → 2 Hydron + 1-(5-Phospho-D-ribosyl)-5-amino-4-imidazolecarboxylate | cytoplasm | 4.1.1.21 | TTC0137 and TTC0138 | -
GTP diphosphohydrolase (diphosphate-forming) | Guanosine 5'-triphosphate (GTP) + H2O → Diphosphate + Hydron + Guanosine 5'-phosphate (GMP) | cytoplasm | 3.6.1.19 | TTC1290 or TTC1583 | -
GTP:cytidine 5'-phosphotransferase | Guanosine 5'-triphosphate (GTP) + Cytidine → Hydron + Guanosine 5'-diphosphate (GDP) + Cytidine-5'-monophosphate (CMP) | cytoplasm | 2.7.1.48 | TTC0210 | -
guanosine nucleotides de novo biosynthesis | Guanosine 5'-triphosphate (GTP) + Flavin mononucleotide (FMN) → 2'-Deoxyguanosine 5'-triphosphate (dGTP) + H2O + Reduced FMN (FMNH2) | cytoplasm | - | - | -
GTP cyclohydrolase I | Guanosine 5'-triphosphate (GTP) + H2O → Hydron + Formate + 2-Amino-4-hydroxy-6-(erythro-1,2,3- trihydroxypropyl)dihydropteridine triphosphate | cytoplasm | 3.5.4.16 | TTC1517 | -
ITP:uridine 5'-phosphotransferase | Inosine 5'-triphosphate (ITP) + Uridine → Inosine 5'-diphosphate (IDP) + Uridine 5'-monophosphate (UMP) | cytoplasm | 2.7.1.48 | TTC0210 | -
dTTP:uridine 5'-phosphotransferase | Deoxythymidine triphosphate + Uridine → Uridine 5'-monophosphate (UMP) + Deoxythymidine 5'-diphosphate (dTDP) | cytoplasm | 2.7.1.48 | TTC0210 | -
dCTP:uridine 5'-phosphotransferase | Deoxycytidine 5'-triphosphate (dCTP) + Uridine → Uridine 5'-monophosphate (UMP) + 2'-Deoxycytidine diphosphate (dCDP) | cytoplasm | 2.7.1.48 | TTC0210 | -
dUTP:uridine 5'-phosphotransferase | 2'-Deoxyuridine 5'-triphosphate (dUTP) + Uridine → Uridine 5'-monophosphate (UMP) + 2'-Deoxyuridine 5'-diphosphate (dUDP) | cytoplasm | 2.7.1.48 | TTC0210 | -
uridine nucleosidase | H2O + Uridine → D-Ribose + Uracil | cytoplasm | 3.2.2.3 | - | -
uridine phosphorylase | Orthophosphate + Uridine → D-Ribose 1-phosphate + Uracil | cytoplasm | 2.4.2.3 | TTC1070 | -
5,10-methylenetetrahydrofolate,NADPH:dUMP C-methyltransferase | Reduced nicotinamide adenine dinucleotide phosphate (NADPH) + Deoxyuridine 5'-phosphate (dUMP) + 5,10-Methylenetetrahydrofolate → Nicotinamide adenine dinucleotide phosphate (NADP) + 5,6,7,8-Tetrahydrofolate + Thymidine 5'-phosphat (Dtmp) | cytoplasm | 2.1.1.148 | TTC0731 | -
Thymidylate 5'-phosphohydrolase | H2O + Thymidine 5'-phosphat (Dtmp) → Orthophosphate + Thymidine | cytoplasm | 3.1.3.5 | TTC0964 or TTC1625 or TT_P0028 | -
thymidine kinase | Adenosine 5'-triphosphate (ATP) + Thymidine → Adenosine 5'-diphosphate (ADP) + Hydron + Thymidine 5'-phosphat (Dtmp) | cytoplasm | 2.7.1.21 | - | -
thymidylate synthase | Deoxyuridine 5'-phosphate (dUMP) + 5,10-Methylenetetrahydrofolate ⇌ Thymidine 5'-phosphat (Dtmp) + Dihydrofolate | cytoplasm | 2.1.1.45 | - | -
2'-Deoxycytidine diphosphate:oxidized-thioredoxin 2'-oxidoreductase | Reduced thioredoxin + Cytidine 5'-diphosphate (CDP) → H2O + Oxidized thioredoxin + 2'-Deoxycytidine diphosphate (dCDP) | cytoplasm | 1.17.4.1 | TTC1930 and TT_P0161 and TT_P0162 | -
nucleoside-diphosphatase | H2O + Cytidine 5'-diphosphate (CDP) → Orthophosphate + Hydron + Cytidine-5'-monophosphate (CMP) | cytoplasm | 3.6.1.6 | - | -
CTP aminohydrolase | Cytidine 5'-triphosphate (CTP) + H2O → Uridine 5'-triphosphate (UTP) + Ammonia | cytoplasm | 3.5.4.13 | TTC1864 | -
UTP:ammonia ligase (ADP-forming) | L-Glutamine + Uridine 5'-triphosphate (UTP) + Adenosine 5'-triphosphate (ATP) + H2O → L-Glutamate + Cytidine 5'-triphosphate (CTP) + Adenosine 5'-diphosphate (ADP) + Orthophosphate + 2 Hydron | cytoplasm | 6.3.4.2 | TTC1102 | -
apyrase | Cytidine 5'-triphosphate (CTP) + 2 H2O → 2 Orthophosphate + 2 Hydron + Cytidine-5'-monophosphate (CMP) | cytoplasm | 3.6.1.5 | - | -
putative deoxyribonucleotide triphosphate pyrophosphatase | Cytidine 5'-triphosphate (CTP) + H2O → Orthophosphate + Hydron + Cytidine 5'-diphosphate (CDP) | cytoplasm | 3.6.1.15 | TTC1290 | -
R150 | L-Glutamine + Uridine 5'-triphosphate (UTP) + Adenosine 5'-triphosphate (ATP) + H2O → L-Glutamate + Diphosphate + 2 Hydron + Adenosine 5'-monophosphate (AMP) + Guanosine 5'-phosphate (GMP) | cytoplasm | - | - | -
Uridine triphosphate pyrophosphohydrolase | Uridine 5'-triphosphate (UTP) + 2 H2O → 2 Orthophosphate + 2 Hydron + Uridine 5'-monophosphate (UMP) | cytoplasm | 3.6.1.19 | TTC1290 or TTC1583 | -
putative deoxyribonucleotide triphosphate pyrophosphatase | Uridine 5'-triphosphate (UTP) + H2O → Orthophosphate + Hydron + Uridine 5'-diphosphate (UDP) | cytoplasm | 3.6.1.15 | TTC1290 | -
Inosine 5'-triphosphate pyrophosphohydrolase | H2O + Inosine 5'-triphosphate (ITP) → Diphosphate + Hydron + Inosine monophosphate (IMP) | cytoplasm | 3.6.1.19 | TTC1290 or TTC1583 | -
2'-Deoxyinosine-5'-triphosphate pyrophosphohydrolase | H2O + 2'-Deoxyinosine-5'-triphosphate (dITP) → Diphosphate + Hydron + 2'-Deoxyinosine 5'-phosphate (dIMP) | cytoplasm | 3.6.1.19 | TTC1290 or TTC1583 | -
P1,P4-bis(5'-adenosyl)-tetraphosphate adenylohydrolase | H2O + P1,P4-Bis(5'-adenosyl) tetraphosphate (AppppA) → Adenosine 5'-triphosphate (ATP) + Adenosine 5'-monophosphate (AMP) | cytoplasm | 3.6.1.17 | TTC1519 or TTC1859 | -
ATP phosphohydrolase | Adenosine 5'-triphosphate (ATP) + H2O → Adenosine 5'-diphosphate (ADP) + Orthophosphate + Hydron | cytoplasm | 3.6.3.14 | TT_P0081 or TT_P0211 or TTC1823 or TTC1844 or TTC1290 | -
hydrogen-carbonate:L-glutamine amido-ligase (ADP-forming, carbamate-phosphorylating) | L-Glutamine + 2 Adenosine 5'-triphosphate (ATP) + H2O + Bicarbonate → L-Glutamate + 2 Adenosine 5'-diphosphate (ADP) + Orthophosphate + 2 Hydron + Carbamoyl phosphate | cytoplasm | 6.3.5.5 | TTC0247 and TTC1706 | -
carbamoyl-phosphate:L-aspartate carbamoyltransferase | L-Aspartate + Carbamoyl phosphate → Orthophosphate + Hydron + N-Carbamoyl-L-aspartate | cytoplasm | 2.1.3.2 | TTC0427 | -
ATP:cytidine 5'-phosphotransferase | Adenosine 5'-triphosphate (ATP) + Cytidine → Adenosine 5'-diphosphate (ADP) + Hydron + Cytidine-5'-monophosphate (CMP) | cytoplasm | 2.7.1.48 | TTC0210 | -
guanosine 3'-diphosphate 5'-triphosphate 5'-phosphohydrolase | H2O + Guanosine 3'-diphosphate 5'-triphosphate → Orthophosphate + Hydron + Guanosine 3'-diphosphate 5'-diphosphate | cytoplasm | 3.6.1.40 | TTC0636 | -
guanosine-3',5'-bis(diphosphate) 3'-diphosphohydrolase | H2O + Guanosine 3'-diphosphate 5'-diphosphate → Diphosphate + Guanosine 5'-diphosphate (GDP) | cytoplasm | 3.1.7.2 | TTC1355 | -
P1,P4-Bis(5'-nucleosyl)-tetraphosphate nucleotidohydrolase | H2O + P1,P4-Bis(5'-xanthosyl) tetraphosphate (XppppX) → Xanthosine 5'-phosphate (XMP) + XTP | cytoplasm | 3.6.1.17 | TTC1519 or TTC1859 | -
XTP pyrophosphohydrolase | H2O + XTP → Diphosphate + Hydron + Xanthosine 5'-phosphate (XMP) | cytoplasm | 3.6.1.19 | TTC1290 or TTC1583 | -
Deoxyinosine:orthophosphate ribosyltransferase | Orthophosphate + zeta-Carotene → 2-Deoxy-D-ribose 1-phosphate + Hypoxanthine | cytoplasm | 2.4.2.1, 2.4.2.4 | (TTC0194 or TTC1070) or TTC1412 | -
2'-Deoxyadenosine 5'-monophosphate phosphohydrolase | H2O + Deoxyadenosine monophosphate (dAMP) ⇌ Orthophosphate + Deoxyadenosine | cytoplasm | 3.1.3.5 | TTC0964 or TTC1625 or TT_P0028 | -
P1,P4-bis(5'-uridyl)-tetraphosphate uridylohydrolase | H2O + P1,P4-Bis(5'-uridyl) tetraphosphate (UppppU) → Uridine 5'-triphosphate (UTP) + Uridine 5'-monophosphate (UMP) | cytoplasm | 3.6.1.17 | TTC1519 or TTC1859 | -
2'-Deoxycytidine 5'-monophosphate phosphohydrolase | H2O + Deoxycytidine monophosphate → Orthophosphate + 2'-Deoxycytidine | cytoplasm | 3.1.3.5 | TTC0964 or TTC1625 or TT_P0028 | -
dihydroorotate dehydrogenase (quinone) | Ubiquinone + (S)-Dihydroorotate → Ubiquinol + Orotate | cytoplasm | 1.3.5.2 | TTC0616 | -